A compound

[Properties]
Formula: C5H9NO4
Exact mass: 147.0532
Mol weight: 147.13

[Reactions]
L-Serine + Acetyl-CoA <=> this compound + CoA (R00586, EC 2.3.1.30)
this compound + Hydrogen sulfide <=> L-Cysteine + Acetate (R00897, EC 2.5.1.47, 2.5.1.65)
this compound + Uracil <=> 3-(Uracil-1-yl)-L-alanine + Acetate (R03131, EC 2.5.1.53)
this compound + Thiosulfate <=> S-Sulfo-L-cysteine + Acetate (R03132, EC 2.5.1.144, 2.5.1.47)
this compound + Zeatin <=> Lupinate + Acetate (R03133, EC 2.5.1.50)
this compound + Pyrazole <=> 3-(Pyrazol-1-yl)-L-alanine + Acetate (R03134, EC 2.5.1.51)
this compound + Hydrogen selenide <=> L-Selenocysteine + Acetate (R03601, EC 2.5.1.47)
this compound + 3,4-Dihydroxypyridine + H+ <=> 3-(3,4-Dihydroxypyridin-1-yl)-L-alanine + Acetate (R04091, EC 2.5.1.52)
this compound + Thiosulfate + Thioredoxin + H+ <=> L-Cysteine + Sulfite + Thioredoxin disulfide + Acetate (R04859, EC 2.5.1.47, 2.5.1.49)
this compound + L-Homocysteine <=> L-Cystathionine + Acetate (R10305, EC 2.5.1.134)
this compound + Hydroxyurea <=> O-Ureido-L-serine + Acetate (R10461, EC 2.6.99.3)
this compound + Isoxazolin-5-one <=> 3-(5-Oxoisoxazolin-2-yl)-L-alanine + Acetate (R10839, EC 2.5.1.118)
this compound + Isoxazolin-5-one <=> 3-(5-Oxoisoxazolin-4-yl)-L-alanine + Acetate (R10840, EC 2.5.1.119)

[Pathways]
Cysteine and methionine metabolism (map00270)
Zeatin biosynthesis (map00908)
Sulfur metabolism (map00920)
Biosynthesis of various antibiotics (map00998)
Metabolic pathways (map01100)
Biosynthesis of secondary metabolites (map01110)
Microbial metabolism in diverse environments (map01120)
Carbon metabolism (map01200)
Biosynthesis of amino acids (map01230)
Sulfur relay system (map04122)

[Modules]
Cysteine biosynthesis, serine => cysteine (M00021)
Cycloserine biosynthesis, arginine/serine => cycloserine (M00785)

This compound is O-Acetyl-L-serine.
KEGG compound C00979
Also called: O3-Acetyl-L-serine

[Cross-references]
CAS: 5147-00-2
PubChem: 4228
ChEBI: 17981
KNApSAcK: C00007459
PDB-CCD: OAS[PDBj]
J-GLOBAL: J37.500D
